Targeting the PI3K/Akt/mTOR pathway.Akti, capivasertib, ipatasertib; Dual PI3K & mTORi, dactolisib, samotolisib; mTOR1/2i, everolimus, temsirolimus, ridafarolimus; PI3Ki: alpelisib, buparlisib, pictilisib, tazelisib, pilarlisib
Targeting the PI3K/Akt/mTOR pathway in estrogen-receptor positive HER2 negative advanced breast cancer. Pauline du Rusquec, et al. Ther Adv Med Oncol. 2020;12:1758835920940939. PMC7388095, Figure 1
